(6Z,9Z,12Z,15Z)-Octadecatetraenoyl-CoA
KEGG compound C16163
Also called: Stearidonoyl-CoA

[Properties]
  Formula: C39H62N7O17P3S
  Exact mass: 1025.3136
  Mol weight: 1025.93

[Reactions]
  (9Z,12Z,15Z)-Octadecatrienoyl-CoA + 2 Ferrocytochrome b5 + Oxygen + 2 H+ <=> (6Z,9Z,12Z,15Z)-Octadecatetraenoyl-CoA + 2 Ferricytochrome b5 + 2 H2O (R07933, EC 1.14.19.3)

[Pathways]
  Biosynthesis of unsaturated fatty acids (map01040)
  Metabolic pathways (map01100)
  Fatty acid metabolism (map01212)

[Classification]
  Lipids > FA  Fatty acyls > FA07 Fatty esters > FA0705 Fatty acyl CoAs

[Cross-references]
  PubChem: 47205473
  ChEBI: 63545
  LIPIDMAPS: LMFA07050123
  J-GLOBAL: J2.798.473H
